Dimethylallyl diphosphate biosynthesis in Corynebacterium glutamicum (strain ATCC 13032 / DSM 20300 / JCM 1318 / BCRC 11384 / CCUG 27702 / LMG 3730 / NBRC 12168 / NCIMB 10025 / NRRL B-2784 / 534)

Class: Isoprenoid biosynthesis

Sub-pathway: dimethylallyl diphosphate from (2E)-4-hydroxy-3-methylbutenyl diphosphate
Step 1 of 1: 4-hydroxy-3-methylbut-2-enyl diphosphate reductase, gene ispH (Cgl1026), UniProt Q8NRM2, EC 1.17.7.4
  isopentenyl diphosphate + 2 oxidized [2Fe-2S]-[ferredoxin] + H2O = (2E)-4-hydroxy-3-methylbut-2-enyl diphosphate + 2 reduced [2Fe-2S]-[ferredoxin] + 2 H(+) [RHEA:24488]
  dimethylallyl diphosphate + 2 oxidized [2Fe-2S]-[ferredoxin] + H2O = (2E)-4-hydroxy-3-methylbut-2-enyl diphosphate + 2 reduced [2Fe-2S]-[ferredoxin] + 2 H(+) [RHEA:24825]
  Cofactors: [4Fe-4S] cluster
  Evidence for the pathway: by sequence model

Sub-pathway: dimethylallyl diphosphate from isopentenyl diphosphate
Step 1 of 1: Isopentenyl-diphosphate Delta-isomerase, gene idi (Cgl2305), UniProt Q8NN99, EC 5.3.3.2
  isopentenyl diphosphate = dimethylallyl diphosphate [RHEA:23284]
  Cofactors: Mg(2+), Mn(2+)
  Location: Cytoplasm
  Function: Catalyzes the 1,3-allylic rearrangement of the homoallylic substrate isopentenyl (IPP) to its highly electrophilic allylic isomer, dimethylallyl diphosphate (DMAPP).
  Evidence for the pathway: by sequence model
